MNXR115462: glutamate carboxypeptidase II

Reaction: C-terminal proteinogenic amino-acid residue (MNXM729060) + L-glutamate (MNXM741173) = a [protein] with C-terminal alpha-L-glutamate (MNXM744017) + H2O (WATER)
Mass and charge balanced.
Compounds:
- C-terminal proteinogenic amino-acid residue (MNXM729060; chebi:90782), C2H2NO2*2, charge -1, SMILES [*]N[C@@H]([*])C(=O)[O-]
- L-glutamate (MNXM741173; chebi:29985), C5H8NO4, charge -1, SMILES [NH3+][C@@H](CCC(=O)[O-])C(=O)[O-]
- a [protein] with C-terminal alpha-L-glutamate (MNXM744017; metacycM:Protein-with-C-terminal-L-glutamate), C7H8N2O5*2, charge -2, SMILES [*]N[C@@H]([*])C(=O)N[C@@H](CCC(=O)[O-])C(=O)[O-]
- H2O (WATER; mnx:WATER), H2O, charge 0, SMILES [H]O[H]
EC numbers: 3.4.17.21 (glutamate carboxypeptidase II)

The same reaction in each source database:
- MetaCyc 3.4.17.21-RXN: a [protein] with C-terminal alpha-L-glutamate + H2O => a peptide + L-glutamate
